Reaction: H(+) + 7alpha-hydroxycholest-4-en-3-one + NADPH = 7alpha-hydroxycholesterol + NADP(+)
Mass and charge balanced.
Compounds:
- H(+) (MNXM1; mnx:PROTON), H, charge 1, SMILES [H+]
- 7alpha-hydroxycholest-4-en-3-one (MNXM730346; chebi:17899), C27H44O2, charge 0, SMILES CC(C)CCC[C@@H](C)[C@H]1CC[C@H]2[C@@H]3[C@H](O)CC4=CC(=O)CC[C@]4(C)[C@H]3CC[C@]12C
- NADPH (MNXM738702; chebi:57783), C21H26N7O17P3, charge -4, SMILES NC(=O)C1=CN([C@@H]2O[C@H](COP(=O)([O-])OP(=O)([O-])OC[C@H]3O[C@@H](N4C=NC5=C4N=CN=C5N)[C@H](OP(=O)([O-])[O-])[C@@H]3O)[C@@H](O)[C@H]2O)C=CC1
- 7alpha-hydroxycholesterol (MNXM39189; chebi:17500), C27H46O2, charge 0, SMILES CC(C)CCC[C@@H](C)[C@H]1CC[C@H]2[C@@H]3[C@H](O)C=C4C[C@@H](O)CC[C@]4(C)[C@H]3CC[C@]12C
- NADP(+) (MNXM5; chebi:58349), C21H25N7O17P3, charge -3, SMILES NC(=O)C1=CC=C[N+]([C@@H]2O[C@H](COP(=O)([O-])OP(=O)([O-])OC[C@H]3O[C@@H](N4C=NC5=C4N=CN=C5N)[C@H](OP(=O)([O-])[O-])[C@@H]3O)[C@@H](O)[C@H]2O)=C1

The same reaction in each source database:
- BiGG: H+ + Nicotinamide adenine dinucleotide phosphate - reduced + 7alpha-Hydroxycholest-4-en-3-one = Nicotinamide adenine dinucleotide phosphate + 7 alpha-Hydroxycholesterol
- KEGG: 7alpha-Hydroxycholesterol + NADP+ <=> 7alpha-Hydroxycholest-4-en-3-one + NADPH + H+
- ModelSEED: NADP + 7alpha-Hydroxycholesterol = NADPH + H+ + 7alpha-Hydroxycholest-4-en-3-one
- VMH: Nicotinamide adenine dinucleotide phosphate + 20-hydroxycholesterol => h + Nicotinamide adenine dinucleotide phosphate - reduced + 7alpha-hydroxycholest-4-en-3-one

Names: Hydroxy-delta-5-steroid dehydrogenase, 3 beta- and steroid delta-isomerase 7; cholest-5-ene-3beta,7alpha-diol:NAD+ 3-oxidoreductase; Cholest-5-ene-3beta,7alpha-diol:NAD+ 3-oxidoreductase; R04264; cholest-5-ene-3beta,7alpha-diol 3beta-dehydrogenase
EC numbers: 1.1.1.181 (cholest-5-ene-3beta,7alpha-diol 3beta-dehydrogenase)
Source identifiers: BiGG HSD3B7P, KEGG R04264, ModelSEED rxn02973, VMH HSD3B7P
MetaNetX MNXR100732
